ZNF689
Organism: Homo sapiens
Identifier: Q96CS4
Protein name: Zinc finger protein 689

Regulation collected from pathway and interaction resources:
- Transcription factors without a cited paper, each regulates transcription of ZNF689: STAT1 [KEGG, PAZAR, DoRothEA confidence A]
- Binding partners, no direction known: TRIM28 [HINT, HPRD; PMID 33961781, 35271311, 16568080]

Intercellular roles and location: intracellular